IFT70B: pathway-derived functional interactions
Reactome functional interaction network. Organism: Homo sapiens.

- IFT70B is functionally linked, without direction, to [same complex, shared input] CLUAP1, DYNC2H1, DYNC2I1, DYNC2I2, DYNC2LI1, DYNLL1, DYNLL2, DYNLRB1, DYNLRB2, IFT122, IFT140, IFT172, IFT20, IFT22, IFT25, IFT27, IFT43, IFT46, IFT52, IFT56, IFT57, IFT74, IFT80, IFT81, IFT88, KIF3A, KIF3B, KIF3C, KIFAP3, TRAF3IP1, TTC21B, WDR19, WDR35.